Drug: Novobiocin sodium (JAN/USP)
KEGG drug D01209
Also called: Albamycin (TN)

[Properties]
* Formula: C31H35N2O11. Na
* Exact mass: 634.2139
* Mol weight: 634.60
* Source: Streptomyces caeruleus

[Efficacy]
* Antibacterial

[Targets]
* DNA gyrase

[Interactions]
* Transporter inhibition: SLC22A6, SLC22A8

[Class]
* Transporter inhibitor
* DG02901  SLC22A6 inhibitor
* DG02866  SLC22A8 inhibitor

[Classification]
* Drug groups > Transporter inhibitor > DG02901  SLC22A6 inhibitor
* Drug groups > Transporter inhibitor > DG02866  SLC22A8 inhibitor
* Antimicrobials > Antibacterials > Nucleic acid synthesis inhibitor > Fluoroquinolone
* Antimicrobials abbreviations > Antibacterials > Nucleic acid synthesis inhibitor > Fluoroquinolone
* Drug metabolizing enzymes and transporters [br08309.html] > Drug transporters

[Comment]
* Natural product
* Same as: C12609

[Cross-references]
* CAS: 1476-53-5
* PubChem: 7848272
* ChEBI: 31924
* LigandBox: D01209
* J-GLOBAL: J24.823A
